O2/CO2 exchange in erythrocytes

Organism: Homo sapiens
Source: Reactome R-HSA-1480926; GO: bicarbonate transport (GO:0015701)

In capillaries of the lungs Erythrocytes take up oxygen and release carbon dioxide. In other tissues of the body the reverse reaction occurs: Erythrocytes take up carbon dioxide and release oxygen (reviewed in Nikinmaa 1997, Jensen 2004).
In the lungs, carbon dioxide (CO2) bound as carbamate to the N-terminus of hemoglobin (HbA) and protons bound to histidine residues in HbA are released as HbA binds oxygen (O2). Bicarbonate (HCO3-) present in plasma is taken up by erythrocytes via the band3 anion exchanger (AE1, SLC4A1) and combined with protons by carbonic anhydrases I and II (CA1, CA2) to yield water and CO2 (reviewed by Esbaugh & Tufts 2006, De Rosa et al. 2007). The CO2 is passively transported out of the erythrocyte by AQP1 and RhAG. HCO3- in plasma is also directly dehydrated by extracellular carbonic anhydrase IV (CA4) present on endothelial cells lining the capillaries in the lung.
In non-pulmonary tissues CO2 in plasma is hydrated to yield protons and HCO3- by CA4 located on the apical plasma membranes of endothelial cells. Plasma CO2 is also taken up by erythrocytes via AQP1 and RhAG. Within erythrocytes CA1 and, predominantly, CA2 hydrate CO2 to yield HCO3- and protons (reviewed in Geers & Gros 2000, Jensen 2004, Boron 2010). HCO3- is transferred out of the erythrocyte by the band 3 anion exchange protein (AE1, SLC4A1) which cotransports a chloride ion into the erythrocyte.
Also within the erythrocyte, CO2 combines with the N-terminal alpha amino groups of HbA to form carbamates while protons bind histidine residues in HbA. The net result is the Bohr effect, a conformational change in HbA that reduces its affinity for O2 and hence assists the delivery of O2 to tissues.
PMID: 16679072, 19879980, 17573207, 10747205, 9050246, 15491402

Parent pathway: Transport of small molecules
Contains the pathways:
- Erythrocytes take up carbon dioxide and release oxygen
- Erythrocytes take up oxygen and release carbon dioxide

Members (sub-pathways included) (12): AQP1, CA1, CA2, CA4, CYB5R1, CYB5R2, CYB5R4, CYB5R5, HBA1, HBB, RHAG, SLC4A1